EC 2.3.1.139: ecdysone O-acyltransferase (BRENDA)
Reaction: palmitoyl-CoA + ecdysone = CoA + ecdysone palmitate
Class: Transferases > Acyltransferases > Transferring groups other than aminoacyl groups
Synonyms: acyl-CoA:ecdysone acyltransferase, fatty acyl-CoA:ecdysone acyltransferase

Protein:
- Periplaneta americana [Slinger 1988]

Substrates and products:
- palmitoyl-CoA + ecdysone -> CoA + ecdysone palmitate; Periplaneta americana [Slinger 1988]

Inhibitors (-):
- 20-hydroxyecdysone (at 0.001 mM, 30% inhibition, at 0.01 mM, 90% inhibition); Periplaneta americana [Slinger 1988]
- EDTA (at 1 mM, 15% inhibition); Periplaneta americana [Slinger 1988]

KM:
- 0.0004 mM for ecdysone; Periplaneta americana [Slinger 1988]

Localisation:
- microsome (membrane); Periplaneta americana [Slinger 1988]

Source tissue:
- ovary; Periplaneta americana [Slinger 1988]

pH optimum:
- 6.5-7.5; Periplaneta americana [Slinger 1988]

pH range:
- 6-8 (75% of maximal activity at pH 6.0, 70% of maximal activity at pH 8.0); Periplaneta americana [Slinger 1988]

Temperature optimum:
- 35 °C (assay at); Periplaneta americana [Slinger 1988]

Stability:
- bovine serum albumin and DTT have no effect; Periplaneta americana [Slinger 1988]

Storage:
- -70°C, 48 h, 60% reduction of activity; Periplaneta americana [Slinger 1988]

Purification:
- partial; Periplaneta americana [Slinger 1988]

References:
[Slinger 1988] Slinger, A.J.; Isaac, R.E. Acyl-CoA:ecdysone acyltransferase activity from the ovary of P. americana (1988), Insect Biochem., 18, 779-784.